Receptor: PEPR1
Organism: Arabidopsis thaliana
Protein name: Leucine-rich repeat receptor-like protein kinase PEPR1

Ligands in cell-cell communication lists:
- LYM1 (LysM domain-containing GPI-anchored protein 1): listed by PlantPhoneDB; from STRING
- PROPEP1 (Precursor of elicitor peptide 1): listed by PlantPhoneDB; from literature